Protein: PPP1R1C (protein phosphatase 1 regulatory inhibitor subunit 1C)
Species: Homo sapiens
Database: PhosphoSitePlus regulatory sites
Protein type: Motility/polarity/chemotaxis; Protein phosphatase, regulatory subunit
UniProt: Q8WVI7

Modified sites with a known effect (1):
- T34 phosphorylation: QIRKRRPtPASLVIL | domain DARPP-32 | function: activity, induced | process: cell cycle regulation; cell growth, altered | note: activates inhibition of PP1, and increases cell growth | PMID 18310074
